# Uridylate kinase (URA6, YKL024C, UniProt P15700); also called UK, Uridine monophosphate kinase, UMP kinase

Organism: Saccharomyces cerevisiae S288C
EC: 2.7.4.14
Location: Cytoplasm. Nucleus.
General function: Involved in ATP binding
Specific function: Furnishes the cell with pyrimidines. Accepts UMP, and dUMP as phosphate acceptors with high activity; to a lesser extent, it can also use IMP, GMP, dGMP, 5-iodo-dUMP, XMP, and dTMP as substrates. ATP and dATP are the best phosphate donors; can use GTP, dGTP, dCTP, and dTTP to some degree (30-50%)

## Reactions
Adenosine triphosphate + Uridine 5'-monophosphate <=> Uridine 5'-diphosphate + ADP
Adenosine triphosphate + dUMP <=> dUDP + ADP

## Metabolites
Uridine 5'-monophosphate; Adenosine triphosphate; dUMP; Uridine 5'-diphosphate; dUDP; ADP

## Gene Ontology
Function: binding; nucleoside binding; purine nucleoside binding; adenyl nucleotide binding; adenyl ribonucleotide binding; ATP binding; kinase activity; nucleotide kinase activity; catalytic activity; phosphotransferase activity, phosphate group as acceptor; transferase activity; nucleobase, nucleoside, nucleotide kinase activity; transferase activity, transferring phosphorus-containing groups
Process: metabolic process; nitrogen compound metabolic process; cellular nitrogen compound metabolic process; nucleobase, nucleoside, nucleotide and nucleic acid metabolic process

## References
PMID 2556145, PMID 1655742, PMID 8196765, PMID 17322287, PMID 1333436, PMID 8391780, PMID 14562106, PMID 8107116